A biochemical reaction

## Equation
NADH + H+ + Oxygen <=> NAD+ + Hydrogen peroxide

## Compounds
* NAD+ (C00003, C21H28N7O14P2)
* NADH (C00004, C21H29N7O14P2)
* Oxygen (C00007, O2)
* Hydrogen peroxide (C00027, H2O2)
* H+ (C00080, H)

## Substrate-product pairs
* NAD+ / NADH (RC00001)
* Oxygen / Hydrogen peroxide (RC02755)

This reaction is NADH:oxygen oxidoreductase.
KEGG reaction R07171

## Enzymes
* NAD(P)H oxidase (H2O2-forming) (EC 1.6.3.1)
* NADH oxidase (H2O2-forming) (EC 1.6.3.3)

## Cross-references
* RHEA: 11267
